# Cholest-5-ene-3beta,26-diol
KEGG compound C15610
Also called: Cholest-5-ene-3beta,27-diol; 26-Hydroxycholesterol; 27-Hydroxycholesterol

Properties:
  Formula: C27H46O2
  Exact mass: 402.3498
  Mol weight: 402.65

Reactions:
  Cholest-5-ene-3beta,26-diol + [Reduced NADPH---hemoprotein reductase] + Oxygen <=> 7alpha,27-Dihydroxycholesterol + [Oxidized NADPH---hemoprotein reductase] + H2O (R07372, EC 1.14.14.23, 1.14.14.29)
  Cholesterol + Oxygen + 2 H+ + 2 Reduced adrenal ferredoxin <=> Cholest-5-ene-3beta,26-diol + H2O + 2 Oxidized adrenal ferredoxin (R08505, EC 1.14.15.15)
  Cholest-5-ene-3beta,26-diol <=> Solasodine (R08506)
  Cholest-5-ene-3beta,26-diol + 2 Oxygen + 2 NADPH + 2 H+ <=> 3beta-Hydroxy-5-cholestenoate + 2 NADP+ + 3 H2O (R08726)

Pathways:
  Primary bile acid biosynthesis (map00120)
  Biosynthesis of alkaloids derived from terpenoid and polyketide (map01066)
  Efferocytosis (map04148)
  Cholesterol metabolism (map04979)

Classification:
  Lipids > ST  Sterol lipids > ST01 Sterols > ST0101 Cholesterol and derivatives

Cross-references:
  CAS: 13095-61-9
  PubChem: 17396601
  ChEBI: 17703
  LIPIDMAPS: LMST01010057
  J-GLOBAL: J533.768B
